MNXR96731: Citrate lyase

Reaction: citrate (MNXM1107752) = acetate (MNXM26) + oxaloacetate (MNXM46)
Mass and charge balanced.
Compounds:
- citrate (MNXM1107752; chebi:16947), C6H5O7, charge -3, SMILES O=C([O-])CC(O)(CC(=O)[O-])C(=O)[O-]
- acetate (MNXM26; chebi:30089), C2H3O2, charge -1, SMILES CC(=O)[O-]
- oxaloacetate (MNXM46; chebi:16452), C4H2O5, charge -2, SMILES O=C([O-])CC(=O)C(=O)[O-]
EC numbers: 4.1.3.6 (citrate (pro-3S)-lyase)

The same reaction in each source database:
- BiGG CITL (Citrate lyase): Acetate + Oxaloacetate = Citrate
- BiGG r1109 (Citrate oxaloacetate-lyase ((pro-3S)-CH2COO- -->acetate) Citrate cycle (TCA cycle)): Acetate + Oxaloacetate = Citrate
- KEGG R00362 (citrate oxaloacetate-lyase (forming acetate from the pro-S carboxymethyl group of citrate); citrate oxaloacetate-lyase ((pro-3S)-CH2COO- -->acetate)): Citrate <=> Acetate + Oxaloacetate
- MetaCyc CITLY-RXN: citrate => acetate + oxaloacetate
- Rhea 10760: citrate = oxaloacetate + acetate
- ModelSEED rxn00265 (citrate oxaloacetate-lyase (forming acetate from the pro-S carboxymethyl group of citrate); Citrate lyase; Citrate lyase (reversible); Citrate oxaloacetate-lyase ((pro-3S)-CH2COO- -->acetate); R00362; citrase; citratase; citrate (pro-3S)-lyase; citrate aldolase; citrate lyase; citrate lyase beta chain; citrate oxaloacetate-lyase; citrate oxaloacetate-lyase [(pro-3S)-CH2COO-->acetate]; citric aldolase; citridesmolase; citritase): Citrate = Acetate + Oxaloacetate
- VMH CITL: Citrate => Acetate + Oxaloacetate
- VMH r1109: Citrate => Acetate + Oxaloacetate
